A SHH-FOXF1-BMP4 signaling axis regulating growth and differentiation of epithelial and mesenchymal tissues in ureter development
A SHH-FOXF1-BMP4 signaling axis regulating growth and differentiation of epithelial and mesenchymal tissues in ureter development. Tobias Bohnenpoll, et al. PLoS Genet. 2017 Aug;13(8):e1006951. PMC5567910, Fig 8

SHH is secreted from the ureteric epithelium and activates in the mesenchyme a SMO-dependent signaling pathway that induces expression of Foxf1 in the inner mesenchymal domain. FOXF1, in turn activates and/or maintains expression of Bmp4. BMP4 regulates mesenchymal and epithelial proliferation, and epithelial differentiation. SMC differentiation depends both on Bmp4 and Foxf1. Note that Foxf1 requires an additional (epithelial) signaling input to upregulate and confine it to the inner mesenchymal domain. SMO-mediated HH signaling also directs cell survival in the outer mesenchymal domain but this activity is independent of Foxf1 and Bmp4.

Possible Homo sapiens genes, matched automatically to the figure's text: SHH, BMP4, FOXF1, SMO
